PSMB1
Organism: Homo sapiens
Identifier: P20618
Protein name: Proteasome subunit beta type-1

Regulation collected from pathway and interaction resources:
- PLK1 (Serine/threonine-protein kinase PLK1) acts on PSMB1 [HPRD, PhosphoPoint, SPIKE; PMID 11205743, 16189514]
- UBE3A (Ubiquitin-protein ligase E3A) inhibits PSMB1 [SIGNOR, Wang; PMID 28559284]
- Signalling regulators without a cited paper, each inhibits PSMB1: SNCA [Wang]
- AR (Androgen receptor) regulates transcription of PSMB1 [HTRIdb; PMID 20610535]
- FOXP3 (Forkhead box protein P3) regulates transcription of PSMB1 [HTRIdb; PMID 20554955]
- MYC (Myc proto-oncogene protein) induces transcription of PSMB1 [DoRothEA-A, HTRI, HTRIdb, RegNetwork, TRED, DoRothEA confidence A; PMID 12695333]
- Small molecules without a cited paper, each acts on PSMB1: 11556711, 25183872, 387447 [CancerDrugsDB]
- Binding partners, no direction known: DCP2 [HPRD, SPIKE; PMID 15231747]; KIFC3 [HuRI, IntAct; PMID 25416956, 31515488]; KRT15 [HuRI, IntAct; PMID 25416956, 31515488, 32296183]; POMP [HINT, HPRD, IntAct, Lit-BM-17, SPIKE, Wang; PMID 14733938, 17506986, 17948026, 33961781, 35271311, 38600324]; PSMA1 [HINT, HuRI, IntAct, Macrophage, SPIKE, Wang; PMID 25599644, 26133119, 27342858, 27428775, 27493187, 27791164, 28292943, 28541292, 29167449, 29568061, 29636472, 30479383, 31283222, 31292253, 31473102, 32134919, 32783951, 33961781, 34045234, 34228444, 34548400, 34702852, 34711951, 35264557, 35271311, 35477760, 35858375, 38097652, 38600324, 32296183, 9419215, 16713569]; PSMA2 [HINT, Macrophage, SPIKE, Wang; PMID 12376572, 15887188, 33961781, 35271311, 9419215, 17145710]; PSMA3 [HINT, Macrophage, Wang; PMID 33961781, 35271311, 9419215]; PSMA4 [HINT, Macrophage, Wang; PMID 33961781, 35271311, 9419215]; PSMA5 [HINT, Macrophage, Wang; PMID 25599644, 26133119, 27342858, 27428775, 27493187, 27791164, 28292943, 28541292, 29167449, 29636472, 30479383, 31283222, 31292253, 31473102, 32134919, 32783951, 33961781, 34045234, 34228444, 34548400, 34702852, 34711951, 35264557, 35271311, 35477760, 35858375, 38097652, 38600324, 9419215]; PSMA6 [HINT, Macrophage, Wang; PMID 17948026, 33961781, 35271311, 9419215]; PSMA7 [HINT, Lit-BM-17, Macrophage, Wang; PMID 17506986, 33961781, 35271311, 23725357, 9419215]; PSMB10 [HINT, Wang; PMID 29167449, 31283222, 34045234, 34228444]; PSMB2 [HINT, IntAct, Macrophage, SPIKE, Wang; PMID 17948026, 33961781, 35271311, 35858375, 9419215]; PSMB3 [HINT, HPRD, IntAct, Lit-BM-17, Macrophage, SPIKE, Wang; PMID 14733938, 17506986, 17948026, 25599644, 26133119, 27342858, 27428775, 27493187, 27791164, 28541292, 29167449, 29636472, 30479383, 31283222, 31292253, 31473102, 32134919, 32783951, 33961781, 34045234, 34228444, 34548400, 34702852, 35271311, 35477760, 35858375, 38097652, 38600324, 9419215, 17145710]; PSMB4 [HINT, HuRI, IntAct, Macrophage, Wang; PMID 25599644, 26133119, 27342858, 27428775, 27493187, 27791164, 28292943, 28541292, 29167449, 29636472, 30479383, 31283222, 31292253, 31473102, 32134919, 32783951, 33961781, 34045234, 34228444, 34548400, 34702852, 34711951, 35264557, 35271311, 35477760, 35858375, 38097652, 38600324, 32296183, 9419215]; PSMB5 [HINT, HPRD, IntAct, Lit-BM-17, Macrophage, SPIKE, Wang; PMID 14733938, 17506986, 17948026, 25599644, 26133119, 27342858, 27428775, 27493187, 27791164, 28292943, 28541292, 29636472, 30479383, 31292253, 31473102, 32134919, 32783951, 33961781, 34548400, 34702852, 34711951, 35264557, 35271311, 35477760, 35858375, 38097652, 38600324, 9419215, 17145710]; PSMB6 [HINT, Macrophage, Wang; PMID 33961781, 35271311, 38600324, 9419215]; PSMB7 [HINT, HPRD, IntAct, Lit-BM-17, Macrophage, SPIKE, Wang; PMID 14733938, 17948026, 20723761, 25599644, 26133119, 27342858, 27428775, 27493187, 27791164, 28292943, 28541292, 29636472, 30479383, 31292253, 31473102, 32134919, 32783951, 33961781, 34548400, 34702852, 35271311, 35477760, 35858375, 38097652, 38600324, 26186194, 9419215, 17145710]; PSMB8 [HINT, Lit-BM-17, Macrophage, SPIKE, Wang; PMID 14733938, 17506986, 17948026, 29167449, 31283222, 33961781, 34045234, 34228444, 9419215, 17145710]; PSMB9 [HINT, Wang; PMID 30833792, 33961781]; PSMC1 [Macrophage, Wang; PMID 9620878, 9741626]; PSMC2 [Macrophage, Wang; PMID 9620878, 9741626]; PSMC3 [Macrophage, Wang; PMID 9620878, 9741626]; PSMC4 [Macrophage, Wang; PMID 9620878, 9741626]; PSMC5 [Macrophage, Wang; PMID 9620878, 9741626]; PSMC6 [HINT, Macrophage, Wang; PMID 27342858, 35271311, 9620878, 9741626]; PSMD1 [Macrophage, Wang; PMID 9620878, 9741626]; PSMD11 [Macrophage, Wang; PMID 9620878, 9741626]; PSMD13 [Macrophage, Wang; PMID 9620878, 9741626]; PSMD2 [Macrophage, Wang; PMID 15653075, 9620878, 9741626]
- Binding partners, no direction known: PSMD3 [Macrophage, Wang; PMID 9620878, 9741626]; PSMD4 [HINT, Macrophage, SPIKE, Wang; PMID 16990800, 35271311, 9620878, 9741626]; PSMD5 [Macrophage, Wang; PMID 9620878, 9741626]; PSMD6 [Macrophage, Wang; PMID 9620878, 9741626]; PSMD7 [HINT, Macrophage, Wang; PMID 33961781, 35271311, 9620878, 9741626]; PSMD8 [Macrophage, Wang; PMID 9620878, 9741626]; PSME1 [HINT, Macrophage, Wang; PMID 33961781, 35271311, 15653075]; PSME2 [HINT, Macrophage, Wang; PMID 33961781, 35271311, 15653075]; PSME4 [HINT, Wang; PMID 33961781, 35271311]; PSMF1 [HINT, Wang; PMID 33961781, 35271311]; SERPINB2 [BioGRID, HPRD; PMID 14732874]; TRAF1 [HuRI, IntAct; PMID 25416956, 31515488, 32296183]; TRIM27 [HuRI, IntAct; PMID 25416956, 31515488, 32296183]; UCHL5 [HINT, Wang; PMID 18922472, 19490896, 35271311]

Intercellular roles and location: ecm, extracellular, intracellular, receptor